Caption: Metabolic pathway for mcl-PHA biosynthesis in Escherichia coli. A carbon source (i.e., glucose) is catabolized to acetyl-CoA which enters fatty acid biosynthesis for production of fatty acyl-ACPs. C12 and C14 acyl-ACPs are substrates for the thioesterase, BTE, which catalyzes FFA formation. An acyl-CoA synthetase (e.g., FadD) activates the FFAs for degradation via a partially intact β-oxidation cycle generating enoyl-CoAs which PhaJ hydrates to produce mcl-PHA monomers for polymerization by PhaC. The resulting monomer composition is therefore identical to that of the FFA pool generated by the thioesterase. FadR represses expression of β-oxidation genes in the absence of acyl-CoAs.
Paper: Engineering Escherichia coli for production of C12–C14 polyhydroxyalkanoate from glucose. Daniel E. Agnew, et al. Metab Eng. ;14(6):10.1016/j.ymben.2012.08.003. PMC3838867, F1
Pathway figure: Metabolic pathway for mcl-PHA biosynthesis in Escherichia coli
